codeinone reductase (NADPH)
Rhea reaction RHEA:75135

Enzyme classification: EC 1.1.1.247, codeinone reductase (NADPH)
Equation: neopine + NADP(+) = neopinone + NADPH + H(+)
Left side:
- neopine [neopine(1+)]: CHEBI:194190; formula C18H22NO3, charge 1; SMILES COc1ccc2c3c1O[C@H]1[C@@H](O)CC=C4[C@@H](C2)[NH+](C)CC[C@]431
- NADP(+) [NADP(3−)]: CHEBI:58349; formula C21H25N7O17P3, charge -3; SMILES NC(=O)c1ccc[n+]([C@@H]2O[C@H](COP(=O)([O-])OP(=O)([O-])OC[C@H]3O[C@@H](n4cnc5c(N)ncnc54)[C@H](OP(=O)([O-])[O-])[C@@H]3O)[C@@H](O)[C@H]2O)c1
Right side:
- neopinone [neopinone(1+)]: CHEBI:59950; formula C18H20NO3, charge 1; SMILES COc1ccc2c3c1O[C@H]1C(=O)CC=C4[C@@H](C2)[NH+](C)CC[C@]431
- NADPH [NADPH(4−)]: CHEBI:57783; formula C21H26N7O17P3, charge -4; SMILES NC(=O)C1=CN([C@@H]2O[C@H](COP(=O)([O-])OP(=O)([O-])OC[C@H]3O[C@@H](n4cnc5c(N)ncnc54)[C@H](OP(=O)([O-])[O-])[C@@H]3O)[C@@H](O)[C@H]2O)C=CC1
- H(+) [hydron]: CHEBI:15378; formula H, charge 1; SMILES [H+]
Reaction SMILES (left to right): COC1=C2O[C@H]3[C@@H](O)C/C=C4/[C@H]5CC(=C2[C@]43CC[NH+]5C)C=C1.NC(=O)C1=CC=C[N+]([C@@H]2O[C@H](COP(=O)([O-])OP(=O)([O-])OC[C@H]3O[C@@H](N4C=NC5=C4N=CN=C5N)[C@H](OP(=O)([O-])[O-])[C@@H]3O)[C@@H](O)[C@H]2O)=C1>>COC1=C2O[C@H]3C(=O)C/C=C4/[C@H]5CC(=C2[C@]43CC[NH+]5C)C=C1.NC(=O)C1=CN([C@@H]2O[C@H](COP(=O)([O-])OP(=O)([O-])OC[C@H]3O[C@@H](N4C=NC5=C4N=CN=C5N)[C@H](OP(=O)([O-])[O-])[C@@H]3O)[C@@H](O)[C@H]2O)C=CC1.[H+]
Status: approved, chemically balanced.
Cross-references: MetaCyc RXN-23588

Enzymes curated in Swiss-Prot (5 proteins, 1 organisms):
- Papaver somniferum (Opium poppy): COR1.5, NADPH-dependent codeinone reductase 1-5 (B9VRJ2; physiological direction right-to-left; experimental; PMID:29779229); COR1.4, NADPH-dependent codeinone reductase 1-4 (Q9SQ67; physiological direction right-to-left; experimental; PMID:29779229); COR1.3, NADPH-dependent codeinone reductase 1-3 (Q9SQ68; physiological direction right-to-left; experimental; PMID:29779229); COR1.2, NADPH-dependent codeinone reductase 1-2 (Q9SQ69; physiological direction right-to-left; experimental; PMID:29779229); COR1.1, NADPH-dependent codeinone reductase 1-1 (Q9SQ70; physiological direction right-to-left; experimental; PMID:29779229)

Literature: PMID:29779229
